Lrtm1 (MGI:MGI:2442106)
GO-CAM causal activity model. Organism: Mus musculus.

Annotated activities:
- Lrtm1 acts causally upstream of or within positive regulation of synapse assembly [PMID 24613359]